A KEGG ortholog group

Pathways:
- ABC transporters (map02010)

Functional classification:
- KEGG Orthology (KO) > Brite Hierarchies > Protein families: signaling and cellular processes > Transporters
- Transporters > ABC transporters, prokaryotic type > Mineral and organic ion transporters > Putative hydroxymethylpyrimidine transporter

The ortholog described above: putative hydroxymethylpyrimidine transport system substrate-binding protein
KEGG ortholog K15598
Symbol: thiY

Cross-references:
- COG: COG0715
- TC: 3.A.1.17.3 3.A.1.17.6

References:
- Rodionov DA et al. Comparative genomics of thiamin biosynthesis in procaryotes. New genes and regulatory mechanisms. J Biol Chem 277:48949-59 (2002) doi:10.1074/jbc.M208965200
- Bale S et al. HMP binding protein ThiY and HMP-P synthase THI5 are structural homologues. Biochemistry 49:8929-36 (2010) doi:10.1021/bi101209t
